Pathway: dTMP biosynthesis via salvage pathway
Organism: Shewanella baltica (strain OS223)

Class: Pyrimidine metabolism

Sub-pathway: dTMP from thymine
Step 1 of 2: Thymidine phosphorylase, gene deoA (Sbal223_1141), UniProt B8E6P5, EC 2.4.2.4
  thymidine + phosphate = 2-deoxy-alpha-D-ribose 1-phosphate + thymine [RHEA:16037]
  Function: The enzymes which catalyze the reversible phosphorolysis of pyrimidine nucleosides are involved in the degradation of these compounds and in their utilization as carbon and energy sources, or in the rescue of pyrimidine bases for nucleotide synthesis.
  Evidence for the pathway: by sequence model
